NCOR2-THRB complex
Homo sapiens, CORUM

The thyroid hormone, retinoic acid, and vitamin D receptors are members of the nuclear receptor superfamily of ligand-dependent transcription factors that interact with response elements in target genes and thereby control diverse aspects of development and homeostasis. NCOR2 is a silencing mediator (co-repressor) for retinoid and thyroid-hormone receptors.

Synonyms: NCOR2-NR1A2 complex
Functions: nucleus; cellular response to hormone stimulus; negative regulation of DNA-templated transcription; cellular response to thyroid hormone stimulus
Drugs: Using binding assays, it was shown that liothyronine (T3) reduces the interaction of THRB with NCOR2 (SMRT) (PMID: 7566127).
Cell line: in vitro
Purification: two hybrid; electrophoretic mobility shift assay
Reference: PMID 7566127

Subunits (2):
- NCOR2 (nuclear receptor corepressor 2): Nuclear receptor corepressor 2
- THRB (thyroid hormone receptor beta): Thyroid hormone receptor beta
